Sostdc1 (MGI:MGI:1913292)
GO-CAM causal activity model. Organism: Mus musculus.

Annotated activities:
- Sostdc1 acts causally upstream of or within hair follicle morphogenesis [mutant phenotype: PMID 22509524]
- Sostdc1 acts causally upstream of or within pattern specification process (occurs in lower jaw tooth) [mutant phenotype: PMID 16179481]
- Sostdc1 acts causally upstream of or within negative regulation of cell fate commitment [mutant phenotype: PMID 22509524]
- Sostdc1 acts causally upstream of or within negative regulation of BMP signaling pathway [direct assay, genetic interaction: PMID 14623234, PMID 16179481]
- Sostdc1 acts causally upstream of or within odontogenesis of dentin-containing tooth [mutant phenotype: PMID 16179481]
- Sostdc1 acts causally upstream of or within mammary gland bud morphogenesis [mutant phenotype: PMID 22509524]
- Sostdc1 acts causally upstream of or within negative regulation of canonical Wnt signaling pathway [mutant phenotype: PMID 22509524]
- Sostdc1 has protein binding; input Bmp4 [physical interaction: PMID 14623234]
- Sostdc1 has protein binding; input Bmp2 [physical interaction: PMID 14623234]
- Sostdc1 has protein binding; input Bmp7 [physical interaction: PMID 14623234]
- Sostdc1 has protein binding; input Bmp6 [physical interaction: PMID 14623234]
Other statements:
- Sostdc1 (located in extracellular region) [direct assay: PMID 14623234]